Relations of Homo sapiens WRAP53 in PhosphoSitePlus, through Pathway Commons

WRAP53 has its phosphorylation controlled by ATM [PMID 17525332, 21712546, 23186163, 27715493].